Left side:
- sphinga-(4E,8E)-dienine [sphinga-4E,8E-dienine(1+)]: CHEBI:72758; formula C18H36NO2, charge 1; SMILES CCCCCCCCC/C=C/CC/C=C/[C@@H](O)[C@@H]([NH3+])CO
- hexadecanoyl-CoA [palmitoyl-CoA(4−)]: CHEBI:57379; formula C37H62N7O17P3S, charge -4; SMILES CCCCCCCCCCCCCCCC(=O)SCCNC(=O)CCNC(=O)[C@H](O)C(C)(C)COP(=O)([O-])OP(=O)([O-])OC[C@H]1O[C@@H](n2cnc3c(N)ncnc32)[C@H](O)[C@@H]1OP(=O)([O-])[O-]
Right side:
- N-hexadecanoylsphinga-(4E,8E)-dienine [(4E,8E)-N-hexadecanoylsphinga-4,8-dienine]: CHEBI:157623; formula C34H65NO3, charge 0; SMILES CCCCCCCCC/C=C/CC/C=C/[C@@H](O)[C@H](CO)NC(=O)CCCCCCCCCCCCCCC
- CoA [coenzyme A(4−)]: CHEBI:57287; formula C21H32N7O16P3S, charge -4; SMILES CC(C)(COP(=O)([O-])OP(=O)([O-])OC[C@H]1O[C@@H](n2cnc3c(N)ncnc32)[C@H](O)[C@@H]1OP(=O)([O-])[O-])[C@@H](O)C(=O)NCCC(=O)NCCS
- H(+) [hydron]: CHEBI:15378; formula H, charge 1; SMILES [H+]
Reaction SMILES (left to right): CCCCCCCCC/C=C/CC/C=C/[C@@H](O)[C@@H]([NH3+])CO.CCCCCCCCCCCCCCCC(=O)SCCNC(=O)CCNC(=O)[C@H](O)C(C)(C)COP(=O)([O-])OP(=O)([O-])OC[C@H]1O[C@@H](N2C=NC3=C2N=CN=C3N)[C@H](O)[C@@H]1OP(=O)([O-])[O-]>>CCCCCCCCC/C=C/CC/C=C/[C@@H](O)[C@H](CO)NC(=O)CCCCCCCCCCCCCCC.CC(C)(COP(=O)([O-])OP(=O)([O-])OC[C@H]1O[C@@H](N2C=NC3=C2N=CN=C3N)[C@H](O)[C@@H]1OP(=O)([O-])[O-])[C@@H](O)C(=O)NCCC(=O)NCCS.[H+]
Status: approved, chemically balanced.

Enzymes curated in Swiss-Prot (1 proteins, 1 organisms):
- Arabidopsis thaliana (Mouse-ear cress): LOH2, Ceramide synthase LOH2 (Q9LJK3; physiological direction left-to-right; experimental; PMID:21666002, PMID:21883234, PMID:26635357)

Literature: PMID:26635357

These participants make up RHEA:65620: sphinga-(4E,8E)-dienine + hexadecanoyl-CoA = N-hexadecanoylsphinga-(4E,8E)-dienine + CoA + H(+)
Specific form of: a sphingoid base + hexadecanoyl-CoA = an N-hexadecanoyl-sphingoid base + CoA + H(+) (RHEA:61472); sphinga-(4E,8E)-dienine + a fatty acyl-CoA = an N-acyl-sphinga-4,8-dienine + CoA + H(+) (RHEA:76539)
